Left side:
- mutildienyl diphosphate [mutildienyl diphosphate(3−)]: CHEBI:142454; formula C20H33O7P2, charge -3; SMILES C=C(C)[C@]12CCC[C@H]1[C@](C)(CC/C(C)=C/COP(=O)([O-])OP(=O)([O-])[O-])[C@H](C)CC2
- H2O [water]: CHEBI:15377; formula H2O, charge 0; SMILES O
Right side:
- premutilin: CHEBI:142455; formula C20H34O, charge 0; SMILES C=C[C@]1(C)C[C@@H](O)[C@]2(C)C(C)CC[C@]3(CCC[C@H]32)[C@@H](C)C1
- diphosphate [diphosphate(3−)]: CHEBI:33019; formula HO7P2, charge -3; SMILES O=P([O-])([O-])OP(=O)([O-])O
Reaction SMILES (left to right): [H][C@@]12CCC[C@]1(C(=C)C)CC[C@@H](C)[C@@]2(C)CC/C(C)=C/COP(=O)([O-])OP(=O)([O-])[O-].[H]O[H]>>[H][C@@]12CCC[C@]13CCC(C)[C@@]2(C)[C@H](O)C[C@@](C)(C=C)C[C@@H]3C.O=P([O-])([O-])OP(=O)([O-])O
Status: approved, chemically balanced.

Literature: PMID:29184068, PMID:29388775

These participants make up RHEA:57924: mutildienyl diphosphate + H2O = premutilin + diphosphate
